One lipid class (a kind of Isogloboside Fuc(Gal)Gal-iGb4Cer), from SwissLipids.
SMILES: O([C@@H]1[C@H](O[C@@H](OC[C@@H]([C@@H]([C@@H](CCCCCCCCCCCCCC)O)O)NC(*)=O)[C@@H]([C@H]1O)O)CO)[C@H]2[C@@H]([C@H]([C@H]([C@H](O2)CO)O)O[C@@H]3[C@@H]([C@H]([C@H]([C@H](O3)CO)O)O[C@H]4[C@@H]([C@H]([C@H]([C@H](O4)CO)O)O[C@H]5[C@@H]([C@H]([C@H]([C@H](O5)CO)O)O[C@@H]6[C@@H]([C@H]([C@H]([C@H](O6)CO)O)O)O)O[C@@H]7O[C@H]([C@H]([C@H]([C@@H]7O)O)O)C)NC(=O)C)O)O

This is Isogloboside Fuc(Gal)Gal-iGb4Cer (t18:0).